Pathway: glycerophospholipid metabolism
Organism: Xanthomonas campestris pv. campestris (strain 8004)

Class: Membrane lipid metabolism

Member: Glycerol-3-phosphate dehydrogenase [NAD(P)+], gene gpsA (XC_0214), UniProt Q4V072, EC 1.1.1.94
  dihydroxyacetone phosphate + NADH + H(+) => sn-glycerol 3-phosphate + NAD(+) [RHEA:11092]
  dihydroxyacetone phosphate + NADPH + H(+) => sn-glycerol 3-phosphate + NADP(+) [RHEA:11096]
  Location: Cytoplasm
  Function: Catalyzes the reduction of the glycolytic intermediate dihydroxyacetone phosphate (DHAP) to sn-glycerol 3-phosphate (G3P), the key precursor for phospholipid synthesis.
  Evidence for the pathway: by sequence model
